ganglioside GD1b(d18:1(4E)/18:0) (cpd41606) in ModelSEED biochemistry

formula C84H146N4O39, charge -2; SMILES CCCCCCCCCCCCC/C=C/[C@@H](O)[C@H](CO[C@@H]1O[C@H](CO)[C@@H](O[C@@H]2O[C@H](CO)[C@H](O[C@@H]3O[C@H](CO)[C@H](O)[C@H](O[C@@H]4O[C@H](CO)[C@H](O)[C@H](O)[C@H]4O)[C@H]3NC(C)=O)[C@H](O[C@]3(C(=O)[O-])C[C@H](O)[C@@H](NC(C)=O)[C@H]([C@H](O)[C@@H](CO)O[C@]4(C(=O)[O-])C[C@H](O)[C@@H](NC(C)=O)[C@H]([C@H](O)[C@H](O)CO)O4)O3)[C@H]2O)[C@H](O)[C@H]1O)NC(=O)CCCCCCCCCCCCCCCCC; InChIKey UXKZRIMBSGILRR-IPNFLAEBSA-L

Synonyms: (2S,3R,4E)-3-hydroxy-2-(octadecanoylamino)octadec-4-en-1-yl 5-acetamido-3,5-dideoxy-D-glycero-alpha-D-galacto-non-2-ulopyranonosyl-(2->8)-5-acetamido-3,5-dideoxy-D-glycero-alpha-D-galacto-non-2-ulopyranonosyl-(2->3)-[beta-D-galactopyranosyl-(1->3)-2-acetamido-2-deoxy-beta-D-galactopyranosyl-(1->4)]-beta-D-galactopyranosyl-(1->4)-beta-D-glucopyranoside; GD1b(d18:1/18:0)(2-); GD1b(d18:1/C18:0)(2-); beta-D-galactosyl-(1->3)-N-acetyl-beta-D-galactosaminyl-(1->4)-[alpha-N-acetylneuraminosyl-(2->8)-alpha-N-acetylneuraminosyl-(2->3)]-beta-D-galactosyl-(1->4)-beta-D-glucosyl-(1<->1')-(octadecanoyl)-sphingosine(2-)

ChEBI 88231

Consumed in:
- Neu5Ac + ganglioside GD1b(d18:1(4E)/18:0) => H2O + ganglioside GT1b (d18:1(4E)/18:0) (rxn52561)
- H2O + ganglioside GD1b(d18:1(4E)/18:0) => Neu5Ac + ganglioside GM1 (d18:1(4E)/18:0) (rxn52562)